ModelSEED biochemistry: reactions without an EC number (Primary Database) (part 103 of 108)

21104 reactions.

NAD + (R)-butane-1,3-diol <=> NADH + H+ + (R)-3-hydroxybutanal
  unnamed reaction, rxn59655; dG'0 6.9 +/- 0.3 kcal/mol (eQuilibrator); MetaCyc RXN-21862
Acceptor + uncyclized xanthommatin <=> NH3 + 2 H+ + Xanthommatin + Donor-H2
  unnamed reaction, rxn59656; MetaCyc RXN-22275; not balanced as written (CPDFORMERROR)
H2O + 3'-keto-alpha,alpha-trehalose => D-Glucose + 3-dehydro-alpha-D-glucose
  unnamed reaction, rxn59657; dG'0 -3.2 +/- 0.4 kcal/mol (eQuilibrator); MetaCyc RXN-22812
O2 + 2 H+ + (5S)-Albaflavenol + 2 Reduced-ferredoxins <=> 2 H2O + Albaflavenone + 2 Oxidized-ferredoxins
  epi-isozizaene 5-monooxygenase, rxn59658; MetaCyc RXN-9352
O2 + H+ + 2 Reduced-ferredoxins + 14a-formylsteroids <=> H2O + Formate + 2 Oxidized-ferredoxins + Delta-14-steroids
  unnamed reaction, rxn59659; MetaCyc RXN-20135
O2 + (15R)-hydroxyeicosapentaenoate => 15 epi-lipoxin A4
  unnamed reaction, rxn59660; MetaCyc RXN-23396
H2O + 2-deoxy-ribono-1,5-lactone => H+ + 2-deoxy-ribonate
  unnamed reaction, rxn59661; dG'0 -6.2 +/- 0.7 kcal/mol (eQuilibrator); MetaCyc RXN-20662
H2O + Bleomycin A2 <=> NH3 + deamido-bleomycin A2
  unnamed reaction, rxn59662; MetaCyc RXN-21220
O2 + 6-Deoxoteasterone + Reduced flavin <=> 2 H2O + H+ + Flavin + 3-Dehydro-6-deoxoteasterone
  unnamed reaction, rxn59663; MetaCyc RXN-775
NADPH + H+ + 24-methyldesmosterol => NADP + (24S)-methylcholest-5-en-3beta-ol
  unnamed reaction, rxn59664; dG'0 -13.9 +/- 0.7 kcal/mol (eQuilibrator); MetaCyc RXN-8353
4 GDP-mannose + P. gingivalis uncapped core I-lipid A (penta-acylated) <=> 4 GDP + 4 H+ + P. gingivalis capped core I-lipid A (penta-acylated)
  unnamed reaction, rxn59665; MetaCyc RXN-22259
a peptidoglycan internal segment (S. aureus) + a nascent peptidoglycan (S. aureus) <=> D-Alanine + N-acetylglucosamine--N-acetylmuramoyl-(tetrapeptide) diphospho-undecaprenol dimer with D,D cross-link (S. aureus)
  unnamed reaction, rxn59666; MetaCyc RXN-11065
O2 + an N-(1-deoxy-D-fructos-1-yl)amine <=> H2O2 + an oxidized N-(1-deoxy-D-fructos-1-yl)amine
  unnamed reaction, rxn59667; MetaCyc RXN-22796
NADPH + O2 + H+ + Anethole => H2O + NADP + pseudoisoeugenol
  unnamed reaction, rxn59668; MetaCyc RXN-9334
(4E)-2-methyl-6-methylidenenona-2,4-dienyl-quinolinone B => yaequinolone J2
  unnamed reaction, rxn59669; MetaCyc RXN-23360
H2O + Heme + Geranylgeranyl diphosphate <=> PPi + ferroheme oP2
  unnamed reaction, rxn59670; MetaCyc RXN-20645
ATP + H2S + Formate-acetyltransferase-glycine <=> ADP + Phosphate + thioglycine residue
  unnamed reaction, rxn59671; MetaCyc RXN-21202
H+ + Protein-Histidines + a 5'-triphospho-AACA-[mRNA] <=> H2O
  unnamed reaction, rxn59672; MetaCyc RXN-21824; not balanced as written (MI:C:-45/H:-52/N:-21/O:-34/P:-7/R:-3|CI:5)
UDP-2-N-[(3R)-3-hydroxy-15-methylhexadecanoyl]-3-O-[(3R)-3-hydroxy-13-methyltetradecanoyl]-alpha-D-glucosamine + lipid X (P. gingivalis) <=> UDP + H+ + lipid A disaccharide (P. gingivalis)
  unnamed reaction, rxn59673; dG'0 -3.6 +/- 0.5 kcal/mol (eQuilibrator); MetaCyc RXN-22237
ATP + DMAP <=> ADP + DMAPP
  unnamed reaction, rxn59674; dG'0 -0.4 +/- 1.5 kcal/mol (dGPredictor); MetaCyc RXN-22773
H+ + Methyl sulfide + Demethylated-methyl-acceptors <=> MTTL + Methylated-methyl-acceptors
  unnamed reaction, rxn59675; MetaCyc RXN-20087; not balanced as written (CI:-1)
(4E)-1-(3,3-dimethyloxiran-2-yl)-3-hydroxy-3-methylhex-4-en-6-yl-quinolinone B <=> H2O + (2E,4E)-1-(3,3-dimethyloxiran-2-yl)-3-methylhex-2,4-dien-6-yl-quinolinone B
  unnamed reaction, rxn59676; dG'0 1.6 +/- 0.5 kcal/mol (eQuilibrator); MetaCyc RXN-23342
H+ + Charged-LEU-tRNAs + [(S)-1-aminoethyl]phosphonate <=> LEU-tRNAs + hydrogen (1S)-1-[(2S)-2-amino-4-methylpentanamido]ethylphosphonate
  unnamed reaction, rxn59677; MetaCyc RXN-12011
NADPH + O2 + H+ + Oxosteroids <=> H2O + NADP + Steryl-Esters
  unnamed reaction, rxn59678; MetaCyc 1.14.13.54-RXN; not balanced as written (MI:C:3/H:4/R:2)
O2 + Canavanine => H2O + CO2 + beta-guinidoxypropionamide
  unnamed reaction, rxn59679; MetaCyc RXN-21800
1,4,5,10,13-pentahydroxy-delta2,3-protoilludene + orsellinoyl-[pks] <=> Polyketide-ACP-Proteins + melledonol
  unnamed reaction, rxn59680; MetaCyc RXN-22754
NH3 + 1-carboxynitrourea => H2O + 1-nitrobiuret
  unnamed reaction, rxn59681; MetaCyc RXN-20068
NADH + O2 + H+ + Naphthalene => H2O + NAD + 2-Naphthol
  unnamed reaction, rxn59682; MetaCyc RXN-23323
O2 + 2 H+ + Lophenol + 2 FERROCYTOCHROME-B5 <=> H2O + 2 FERRICYTOCHROME-B5 + 4alpha-hydroxymethyl-5alpha-cholest-7-en-3beta-ol
  unnamed reaction, rxn59683; MetaCyc RXN-21162
a short-chain (3S)-3-hydroxy-2-methylacyl-CoA <=> H2O + a short-chain (2E)-2-methyl-2-enoyl-CoA
  unnamed reaction, rxn59684; MetaCyc RXN-21779
Helicobacter pylori O-antigen + H. pylori core oligosaccharide-lipid A <=> H+ + Bactoprenyl diphosphate + H. pylori lipopolysaccharide
  O-antigen ligase, rxn59685; MetaCyc RXN2DNV-36
H2O + ATP + a-double-stranded-DNA-with-a-blunt-end + a RecA DNA recombination and repair protein <=> ADP + Phosphate + H+ + A-DOUBLE-STRANDED-DNA-WITH-A-3-OVERHANG
  unnamed reaction, rxn59686; MetaCyc RXN-19004; not balanced as written (CPDFORMERROR)
O2 + 2 H+ + 2 FERROCYTOCHROME-B5 + (24E)-24-ethylidenelophenol <=> H2O + 2 FERRICYTOCHROME-B5 + (24E)-4alpha-hydroxymethyl-stigmasta-7,24(241)-dien-3beta-ol
  unnamed reaction, rxn59687; MetaCyc RXN-22200
H2O + NAD + 6,8-dihydroxypurine => NADH + Urate
  unnamed reaction, rxn59688; MetaCyc RXN-8752
H2O + 3-heptyl-2,4-dihydroxy-6-methylbenzoyl-[pks] + orsellinoyl-[pks] <=> H+ + 2 Polyketide-ACP-Proteins + 4-O-demethylsphaerophorin
  unnamed reaction, rxn59689; MetaCyc RXN-22730
Donor-H2 + 3-hydroxyanthranilate adenylate + 2-amino-6-hydroxy-1,4-benzoquinone <=> H2O + AMP + Acceptor + 4,6,8-trihydroxydibenzodiazepinone
  unnamed reaction, rxn59690; MetaCyc RXN-23295; not balanced as written (CPDFORMERROR)
(5S)-hydroperoxy-(15S)-hydroxy-(6E,8Z,11Z,13E)-eicosatetraenoate => H2O + (7E,9E,11Z,13E,15S)-(5S,6S)-5,6-epoxyicosa-15-hydroxy-7,9,11,13-tetraenoate
  unnamed reaction, rxn59691; MetaCyc RXN-20579
Cerberigenin + UDP-quinovose <=> UDP + H+ + digitoxigenin 3-O-beta-D-quinovoside
  unnamed reaction, rxn59692; dG'0 -2.1 +/- 0.5 kcal/mol (eQuilibrator); MetaCyc RXN-9824
Vanillylamine + 8-methylnonanoyl-coA <=> CoA + H+ + Dihydrocapsaicin
  unnamed reaction, rxn59693; dG'0 -6.7 +/- 0.5 kcal/mol (eQuilibrator); MetaCyc RXN-21139
UDP-glucose + alpha-D,D-Hep-(1->3)-beta-L-Fuc-(1->3)-alpha-D-GlcNAc-diphospho-ditrans,octacis-undecaprenol <=> UDP + H+ + alpha-D-Glu-(1->6)-alpha-D,D-Hep-(1->3)-beta-L-Fuc-(1->3)-alpha-D-GlcNAc-diphospho-ditrans,octacis-undecaprenol
  unnamed reaction, rxn59694; dG'0 -2.0 +/- 0.6 kcal/mol (eQuilibrator); MetaCyc RXN2DNV-21
2 beta-D-Ribf-(1->4)-beta-D-GlcA-(1->4)-alpha-D-Gal-(1->6)-alpha-D-Man-(1->2)-alpha-D-Man-(1->3)-alpha-D-GalNAc-PP-Und <=> H+ + Bactoprenyl diphosphate + Escherichia coli serotype O:183 O antigen
  unnamed reaction, rxn59695; MetaCyc RXN-22180; not balanced as written (MI:C:37/H:57/N:1/O:30/R:1|CI:-1)
2 H2O + 2 L-Glutamine => 2 NH3 + 2 L-Glutamate
  unnamed reaction, rxn59696; dG'0 -9.1 +/- 0.6 kcal/mol (eQuilibrator); MetaCyc RXN-22710
H2O + iron(III)-[(2,3-dihydroxybenzoylserine)2] complex <=> 2,3-Dihydroxy-N-benzoyl-L-serine + dihydroxybenzoylserine-iron
  unnamed reaction, rxn59697; MetaCyc RXN-20024
O2 + 2-Oxoglutarate + DNA-Hydroxymethyl-cytosines <=> H2O + CO2 + Succinate + a 5-formylcytosine in DNA
  unnamed reaction, rxn59698; MetaCyc RXN-23269
Alkyl-enyl-acyl-gly-P-EtOH-amines + a 1-arachidonoyl-2-acyl-sn-glycero-3-phosphocholine <=> H+ + 2-Acylglycero-Phosphocholines + an N-(arachidonoyl)ethanolamine plasmalogen
  unnamed reaction, rxn59699; MetaCyc RXN-20563
O2 + H+ + Cl- + FADH2 + ochratoxin B => 2 H2O + FAD + Ochratoxin A
  unnamed reaction, rxn59700; MetaCyc RXN-21095
O2 + 2-Oxoglutarate + (11S,16S)-ent-kauran-11,16-epoxy-19-oate => CO2 + Succinate + (7S,11S,16S)-7-hydroxy-ent-kauran-11,16-epoxy-19-oate
  unnamed reaction, rxn59701; MetaCyc RXN-21743
UDP-glucosamine + beta-Glc-(1->4)-Kdo-(2->4)-[alpha-Man-(1->5)]-Kdo-(2->6)-[lipid A] (Brucella) <=> UDP + 2 H+ + beta-Glc-(1->4)-Kdo-(2->4)-[beta-GlcN-(1->3)-alpha-Man-(1->5)]-Kdo-(2->6)-[lipid A] (Brucella)
  unnamed reaction, rxn59702; MetaCyc RXN2B4Q-63
UDP-3-acetamido-2-(glycyl)amino-2,3-dideoxy-alpha-D-glucuronate <=> UDP-3-acetamido-2-(glycyl)amino-2,3-dideoxy-alpha-D-mannuronate
  unnamed reaction, rxn59703; dG'0 0.0 +/- 0.0 kcal/mol (eQuilibrator); MetaCyc RXN-22157
GDP-mannose + phosphorylated {[alpha-D-Man-(1->2)-alpha-D-Man-(1->2)]-alpha-D-Man-(1->6)}60-(Man9GlcNAc2-[protein] <=> GDP + H+ + N-glycosylated mannoprotein (yeast)
  unnamed reaction, rxn59704; MetaCyc RXN-22691; not balanced as written (MI:C:60/H:100/O:50)
Sucrose + Brachiose <=> D-Fructose + alpha-D-glucopyranosyl-(1->4)-[alpha-D-glucopyranosyl-(1->6)]-D-glucose
  unnamed reaction, rxn59705; dG'0 -2.1 +/- 1.7 kcal/mol (dGPredictor); MetaCyc RXN-23248
H2O + an N-arachidonoyl-2-lysophosphatidylethanolamine <=> H+ + Anandamide + ACYL-SN-GLYCEROL-3P
  unnamed reaction, rxn59706; MetaCyc RXN-20547
UDP-glucose + apo-ACP <=> UDP + H+ + a [protein with EGF-like domain]-3-O-(beta-D-glucosyl)-L-serine
  unnamed reaction, rxn59707; MetaCyc RXN-21074; not balanced as written (MI:C:3/H:5/N:1/O:1/R:1|CI:1)
O2 + Geissoschizine + Reduced flavin <=> 2 H2O + H+ + Polyneuridine aldehyde + Flavin
  unnamed reaction, rxn59708; MetaCyc RXN-8224
UDP-GalNAc + alpha-D-Gal-(1->3)-alpha-D-GalNAc-PP-Und <=> UDP + H+ + beta-D-GalNAc-(1->4)-alpha-D-Gal-(1->3)-alpha-D-GalNAc-PP-Und
  unnamed reaction, rxn59709; dG'0 -2.1 +/- 0.5 kcal/mol (eQuilibrator); MetaCyc RXN-22137
H2O + molnupiravir <=> H+ + Isobutyrate + N4-hydroxycytidine
  unnamed reaction, rxn59710; MetaCyc RXN-22656
O2 + Geissoschizine + Reduced flavin <=> 2 H2O + Flavin + 15alpha-stemmadenine intermediate I
  unnamed reaction, rxn59711; MetaCyc RXN-19985
H2O + UDP-3-O-[(3R)-3-hydroxydodecanoyl]-N-acetyl-alpha-D-glucosamine <=> Acetate + UDP-3-O-[(3R)-3-hydroxydodecanoyl]-alpha-D-glucosamine
  unnamed reaction, rxn59712; dG'0 -2.6 +/- 0.6 kcal/mol (eQuilibrator); MetaCyc RXN-23222
Arachidonyl-CoA + ACYL-SN-GLYCEROL-3P <=> CoA + a 1-acyl-2-(5Z,8Z,11Z,14Z)-eicosatetraenoyl-sn-glycero-3-phosphate
  unnamed reaction, rxn59713; MetaCyc RXN-20528
H2O => Sophorose
  unnamed reaction, rxn59714; MetaCyc RXN-21051; not balanced as written (MI:C:12/H:20/O:10)
O2 + Reduced flavin + 16-deoxyversicolorin A <=> H2O + H+ + Flavin + 16-deoxyversicolorin A epoxide
  unnamed reaction, rxn59715; MetaCyc RXN-21581
H2O + Acetyl-CoA + Wieland-Gumlich aldehyde <=> CoA + H+ + prestrychnine
  unnamed reaction, rxn59716; MetaCyc RXN-22116
H2O + alpha-Tolualdehyde + 2 Oxidized-ferredoxins <=> 3 H+ + Phenylacetic acid + 2 Reduced-ferredoxins
  unnamed reaction, rxn59717; MetaCyc RXN-23192
ACYL-COA + 1-(5Z,8Z,11Z,14Z-eicosatetraenoyl)-sn-glycero-3-phosphate <=> CoA + a 1-arachidonoyl-2-acyl-sn-glycerol 3-phosphate
  unnamed reaction, rxn59718; MetaCyc RXN-20512
O2 + 22alpha-Hydroxy-campesterol + Reduced flavin <=> 2 H2O + H+ + Flavin + 22alpha-Hydroxy-campest-4-en-3-one
  unnamed reaction, rxn59719; MetaCyc RXN-4226
5-(L-Alanin-3-yl)-2-hydroxy-cis,cis-muconate 6-semialdehyde => H2O + 4-(3-carboxy-3-oxo-propenyl)-2,3-dihydro-1H-pyrrole-2-carboxylate
  unnamed reaction, rxn59720; MetaCyc RXN-12854
S-Adenosyl-L-methionine + pyrrolomycin D <=> S-Adenosyl-homocysteine + pyrrolomycin J
  unnamed reaction, rxn59721; MetaCyc RXN-22093
H2O + a 4-O-methyl-D-glucurono-D-xylan <=> Aldotetraouronic acid
  unnamed reaction, rxn59722; MetaCyc RXN-23172; not balanced as written (MI:C:-12/H:-17/O:-11/R:-2|CI:1)
2 H+ + 2 Malonyl-CoA + Cinnamoyl-CoA + Polyketide-ACP-Proteins <=> 3 CoA + 2 CO2 + (6E)-3,5-dioxo-7-phenylhept-6-enoyl-[styrylpyrone synthase]
  unnamed reaction, rxn59723; MetaCyc RXN-20998
Porphobilinogen + a holo [hydroxymethylbilane synthase] ES intermediate <=> NH3 + a [hydroxymethylbilane synthase] ES2 intermediate
  unnamed reaction, rxn59724; MetaCyc RXN-21527
2 alpha-D-Gal-(1->4)-alpha-Neu5,7,9Ac3-(2->3)-beta-D-galactosyl-(1->3)-N-acetyl-alpha-D-galactosaminyl-PP-Und <=> H+ + Bactoprenyl diphosphate + Escherichia coli serotype O:104 O antigen
  unnamed reaction, rxn59725; MetaCyc RXN-22074; not balanced as written (MI:C:35/H:52/N:2/O:25/R:1|CI:-1)
H2O + Inulobiose => 2 D-Fructose
  unnamed reaction, rxn59726; MetaCyc RXN-22587
NADP + ADP-D-glycero-alpha-D-galacto-heptose <=> NADPH + H+ + ADP-6''-oxo-D-glycero-alpha-D-galacto-heptose
  unnamed reaction, rxn59727; dG'0 6.4 +/- 0.3 kcal/mol (eQuilibrator); MetaCyc RXN-23150
H2O + a [DNA]-nucleotide-3'-phosphoglycolate <=> H+ + 2-Phosphoglycolate + 3-Hydroxy-Terminated-DNAs
  unnamed reaction, rxn59728; MetaCyc RXN-20429
H+ + L-1-PHOSPHATIDYL-ETHANOLAMINE + core oligosaccharide-lipid A (E. coli K-12 core type) (no GlcNAc) <=> 1,2-Diacyl-sn-glycerol + galactosyl-(glucosyl)3-(heptosyl)4-Kdo2-lipid A-bisphosphate-phosphoethanolamine
  unnamed reaction, rxn59729; MetaCyc RXN-14363
UDP-glucose + evatromonoside <=> UDP + H+ + glucoevatromonoside
  unnamed reaction, rxn59730; dG'0 -1.4 +/- 0.6 kcal/mol (eQuilibrator); MetaCyc RXN-20977
6 Isopentenyldiphosphate + Farnesyldiphosphate => 6 PPi + ditrans,hexacis-Nonaprenyl diphosphate
  unnamed reaction, rxn59731; MetaCyc RXN-21510
O2 + H+ + 4-Hydroxyhydratropate + NADH-P-OR-NOP <=> H2O + 2-Methylhomogentisate + NAD-P-OR-NOP
  unnamed reaction, rxn59732; MetaCyc RXN-22059
GSH + 3-methylhexane-1,3-diol <=> H2O + 3-(glutathion-S-yl)-3-methylhexan-1-ol
  unnamed reaction, rxn59733; MetaCyc RXN-22552
H2O + SEP-540 <=> ribose-5-phosphate + SEP-328
  unnamed reaction, rxn59734; dG'0 -3.2 +/- 0.6 kcal/mol (eQuilibrator); MetaCyc RXN-23134
3 O2 + 5 H+ + 6 FERROCYTOCHROME-B5 + 4alpha-methyl ergosta-8,25(27)-dienol <=> 4 H2O + 6 FERRICYTOCHROME-B5 + 4alpha-carboxy-ergosta-8,25(27)-dienol
  unnamed reaction, rxn59735; MetaCyc RXN-20414
H2O <=> a fucan with alpha-(1->3) bonds
  unnamed reaction, rxn59736; MetaCyc RXN-20949; not balanced as written (MI:C:24/H:30/O:16/R:10)
H2O + 17beta-hydroxyandrostan-1,3-dione => 17-hydroxy-1-oxo-2,3-secoandrostan-3-oate
  unnamed reaction, rxn59737; MetaCyc RXN-21488
O2 + Docosahexaenoic acid + Reduced flavin <=> H2O + H+ + Flavin + 19,20-epoxy-(4Z,7Z,10Z,13Z,16Z)-docosapentaenoate
  unnamed reaction, rxn59738; MetaCyc RXN66-667
NADPH + O2 + (2S)-2-nitrosobutanedioate => H2O + NADP + 2-nitrobutanedioate
  unnamed reaction, rxn59739; MetaCyc RXN-22532
2 S-Adenosyl-L-methionine + Reduced-flavodoxins + a 7-methylmenaquinone <=> S-Adenosyl-homocysteine + L-Methionine + 5'-Deoxyadenosine + Oxidized-flavodoxins + a 7,8-dimethylmenaquinone
  unnamed reaction, rxn59740; MetaCyc RXN-23117; not balanced as written (CI:-2)
NADP + Proansamycin X => NADPH + 2 H+ + 34alpha-deoxy-rifamycin W
  unnamed reaction, rxn59741; MetaCyc RXN-9605
O2 + 2 H+ + 1,3-eicosanediol, 2-amino- + 2 FERROCYTOCHROME-B5 <=> H2O + 2 FERRICYTOCHROME-B5 + (4R)-hydroxyeicosasphinganine
  unnamed reaction, rxn59742; MetaCyc RXN-20397
24-hydroxy-3-oxocholest-4-en-26-oyl-CoA <=> Propionyl-CoA + 22-oxocholest-4-en-3-one
  unnamed reaction, rxn59743; dG'0 0.8 +/- 0.7 kcal/mol (eQuilibrator); MetaCyc RXN-21469
NAD + 11-oxodihydrotestosterone <=> NADH + H+ + 5alpha-Androstane-3,11,17-trione
  unnamed reaction, rxn59744; dG'0 2.2 +/- 0.4 kcal/mol (eQuilibrator); MetaCyc RXN-22023
N-glycolyl-alpha-neuraminate <=> aldehydo-N-glycolylneuraminate
  unnamed reaction, rxn59745; dG'0 0.5 +/- 0.4 kcal/mol (eQuilibrator); MetaCyc RXN-22514
O2 + (4Z,7Z,10Z,13Z,15E,17S,19Z)-17-hydroperoxydocosa-4,7,10,13,15,19-hexaenoate => (10S,17S)-diHpDHA
  unnamed reaction, rxn59746; MetaCyc RXN-23029
O2 + Reduced flavin + N-(8'-hydroxygeranyl)-L-glutamate <=> 2 H2O + H+ + Flavin + N-(8'-oxogeranyl)-L-glutamate
  unnamed reaction, rxn59747; MetaCyc RXN-20903
UDP-glucose + 2-cyclohexene-1-carboxylic acid, 1-hydroxy-6-oxo-, (2-hydroxyphenyl)methyl ester => UDP + H+ + beta-D-glucopyranoside, 2-[[[(1-hydroxy-6-oxo-2-cyclohexen-1-yl)carbonyl]oxy]methyl]phenyl
  unnamed reaction, rxn59748; dG'0 -18.4 +/- 0.5 kcal/mol (eQuilibrator); MetaCyc RXN-12250
O2 + Reduced flavin + furostanol-26-alcohol <=> 2 H2O + H+ + Flavin + furostanol-26-aldehyde
  unnamed reaction, rxn59749; MetaCyc RXN18C3-5
NADH + H+ + 4-Aminobutanal + Cadaverine <=> H2O + NAD + N-(4-aminobutyl)-cadaverine
  unnamed reaction, rxn59750; MetaCyc RXN-21437
NADP + 11beta-hydroxy-5alpha-androstanedione <=> NADPH + H+ + 5alpha-Androstane-3,11,17-trione
  unnamed reaction, rxn59751; dG'0 2.2 +/- 0.4 kcal/mol (eQuilibrator); MetaCyc RXN-22008
H2O + [NiFe]-hydrogenase large subunit with unformed NiFe(CO)(CN)2 cofactor <=> C-terminal-32-aminoacid-Peptides + holo-[NiFe]-hydrogenase large subunit
  unnamed reaction, rxn59752; MetaCyc RXN0-3364; not balanced as written (CPDFORMERROR)
Sphingoids + an ultra-long-chain fatty acyl-CoA <=> CoA + H+ + an ultra-long-chain ceramide
  unnamed reaction, rxn59753; MetaCyc RXN-20365
NADH + O2 + H+ + 6-hydroxypicolinate => H2O + NAD + 3,6-dihydroxypicolinate
  unnamed reaction, rxn59754; MetaCyc RXN-20886
Isovaleryl-CoA + sucrose-3-(2-methylbutyryl)-4-isovalerate <=> CoA + sucrose-3-(2-methyl)butyryl-4-isovaleroyl-3'-isovalerate
  sucrose-3-(2-methyl)butanoyl-4-isovaleroyl-3'-isovaleroyltransferase, rxn59755; dG'0 0.2 +/- 0.6 kcal/mol (eQuilibrator); MetaCyc RXN18C3-34
H2O + (7E,9E,11Z,13E,15S)-(5S,6S)-5,6-epoxyicosa-15-hydroxy-7,9,11,13-tetraenoate <=> LXB4
  unnamed reaction, rxn59756; dG'0 3.8 +/- 0.7 kcal/mol (eQuilibrator); MetaCyc RXN66-493
ADP-L-glycero-D-manno-heptose + an alpha-D-Kdo-(2->4)-alpha-D-Kdo-(2->6)-[lipid A] <=> ADP + H+ + an alpha-Hep-(1->5)-[alpha-Kdo-(2->4)]-alpha-Kdo-(2->6)-[lipid A]
  unnamed reaction, rxn59757; MetaCyc RXN-22476
a [protein]-3-O-(L-glutamyl)-L-serine <=> L-Glutamate + 2 H+ + Thyroglobulin-aminoacrylates
  unnamed reaction, rxn59758; MetaCyc RXN-22987
H+ + Malonyl-CoA + tetratriacontanoyl-CoA <=> CoA + CO2 + 3-oxohexatriacontanoyl-CoA
  unnamed reaction, rxn59759; MetaCyc RXN-20348
UDP-glucose + (S)-4-hydroxy-3-methylbutanenitrile <=> UDP + H+ + dihydroosmaronin
  unnamed reaction, rxn59760; dG'0 -3.0 +/- 0.6 kcal/mol (eQuilibrator); MetaCyc RXN-20863
O2 + 2-Oxoglutarate + 22,26-dihydroxycholesterol => CO2 + Succinate + 16alpha,22,26-trihydroxycholesterol
  unnamed reaction, rxn59761; MetaCyc RXN18C3-236
H2O + Metobromuron => CO2 + N,O-dimethylhydroxylamine + 4-bromoaniline
  unnamed reaction, rxn59762; MetaCyc RXN-21373
Acetyl-CoA + beta-D-Galf-(1->3)-alpha-D-Gal-PP-Und <=> CoA + 2-O-acetyl-beta-D-Galf-(1->3)-alpha-D-Gal-PP-Und
  unnamed reaction, rxn59763; dG'0 1.7 +/- 0.6 kcal/mol (eQuilibrator); MetaCyc RXN-21972
H+ + (E)-alk-1-en-1-SO-peroxol <=> (Z)-alkanethial oxide
  unnamed reaction, rxn59764; MetaCyc RXN-22459
UDP-D-galactopyranose + a [protein with EGF-like domain]-3-O-[N-acteyl-beta-D-glucosaminyl-(1->3)-alpha-L-fucosyl]-(L-serine/L-threonine) <=> UDP + H+ + a [protein with EGF-like domain]-3-O-[beta-D-galactosyl-(1->4)-N-acteyl-beta-D-glucosaminyl-(1->3)-alpha-L-fucosyl]-(L-serine/L-threonine)
  unnamed reaction, rxn59765; MetaCyc RXN-22965
H2O + Amylopectin <=> 2 1-4-alpha-D-Glucan
  unnamed reaction, rxn59766; MetaCyc 3.2.1.68-RXN; not balanced as written (MI:C:18/H:26/O:15/R:4)
CMP-KDO + alpha-Kdo-(2->6)-lipid IVA (P. putida) => CMP + H+ + alpha-Kdo-(2->4)-alpha-Kdo-(2->6)-lipid IVA (P. putida)
  unnamed reaction, rxn59767; MetaCyc RXN-20791
2-Methylbutyryl-CoA + sucrose-2-(2-methyl)butyryl-4-(2-methyl)butyryl-3-(5-methyl)hexanoate <=> CoA + sucrose-2-(2-methyl)butyryl-4-(2-methyl)butyryl-3-(5-methyl)hexanoyl-6-(2-methyl)butyrate
  unnamed reaction, rxn59768; dG'0 -1.3 +/- 0.6 kcal/mol (eQuilibrator); MetaCyc RXN18C3-112
H2O + 3-[4-(propan-2-yl)phenyl]urea => H+ + Carbamate + 4-(propan-2-yl)aniline
  unnamed reaction, rxn59769; MetaCyc RXN-21355
dTDP-3-acetamido-3,6-dideoxy-alpha-D-glucopyranose + alpha-D-Man-(1->3)-alpha-L-Fuc-(1->3)-alpha-D-GalNAc-PP-Und <=> H+ + dTDP + alpha-D-Qui3NAc-(1->3)-alpha-D-Man-(1->3)-alpha-L-Fuc-(1->3)-alpha-D-GalNAc-PP-Und
  unnamed reaction, rxn59770; dG'0 -4.0 +/- 0.7 kcal/mol (eQuilibrator); MetaCyc RXN-21956
di-trans,poly-cis-Undecaprenyl phosphate + UDP-6-deoxy-N- acetylglucosamine <=> UMP + N-acetyl-alpha-D-quinovosaminyl-diphospho-ditrans,octacis-undecaprenol
  unnamed reaction, rxn59771; MetaCyc RXN-22423
O2 + H+ + Cl- + FADH2 + (+)-malbrancheamide B => 2 H2O + FAD + (+)-malbrancheamide
  unnamed reaction, rxn59772; MetaCyc RXN-22944
S-Adenosyl-L-methionine + 3-demethylchaxamycin B <=> S-Adenosyl-homocysteine + H+ + chaxamycin B
  unnamed reaction, rxn59773; MetaCyc RXN-20294
H2O + 11-HDoHE => 2 GSH + (11S)-HpDHA
  unnamed reaction, rxn59774; MetaCyc RXN-23506; not balanced as written (MI:C:-20/H:-30/N:-6/O:-12/S:-2|CI:2)
Acceptor + dihydropyoverdine I <=> Pyoverdine I + Donor-H2
  unnamed reaction, rxn59775; MetaCyc RXN-20771; not balanced as written (CPDFORMERROR)
Cholate + 7alpha-hydroxy-3-oxochol-4-en-24-oyl-CoA <=> Choloyl-CoA + 7alpha-hydroxy-3-oxochol-4-en-24-oate
  unnamed reaction, rxn59776; dG'0 -0.0 +/- 0.0 kcal/mol (eQuilibrator); MetaCyc RXN-21338
UDP-GalNAc + alpha-D-Gal-(1->4)-beta-D-Gal-(1->3)-alpha-D-GalNAc-diphospho-ditrans,octacis-undecaprenol <=> UDP + H+ + beta-D-GalNAc-(1->3)-alpha-D-Gal-(1->4)-beta-D-Gal-(1->3)-alpha-D-GalNAc-PP-Und
  unnamed reaction, rxn59777; dG'0 -2.1 +/- 0.5 kcal/mol (eQuilibrator); MetaCyc RXN-21940
H+ + H2S + [dihydroxy(sulfanylidene)-lambda5-arsanyl]sulfanide => H2O + [hydroxy(sulfanidyl)sulfanylidene-lambda5-arsanyl]sulfanide
  unnamed reaction, rxn59778; MetaCyc RXN-22405
PPi + (R)-4'-phosphopantothenoyl-cytidylate => CTP + H+ + 4-phosphopantothenate
  unnamed reaction, rxn59779; MetaCyc RXN-22914
H2O + Peptidoglycans <=> a peptidoglycan with N-acetyl-beta-D-glucosamine at the non-reducing end + a peptidoglycan with N-acetylmuramoyl-pentapeptide at the reducing end
  unnamed reaction, rxn59780; MetaCyc 3.2.1.17-RXN
O2 + 3 H+ + 2 Reduced-ferredoxins + Rif5 intermediate 1 <=> H2O + 2 Oxidized-ferredoxins + Rif5 intermediate 2
  unnamed reaction, rxn59781; MetaCyc RXN-20249
NAD-P-OR-NOP + 15-dehydro-13,14-dihydro-prostaglandin E3 <=> H+ + NADH-P-OR-NOP + 15-dehydro-prostaglandin E3
  unnamed reaction, rxn59782; MetaCyc RXN-23488
H2O + D-glucose-6-phosphate <=> Phosphate + D-Glucose
  unnamed reaction, rxn59783; dG'0 0.0 +/- 0.4 kcal/mol (eQuilibrator); MetaCyc RXN0-7362
CMP-beta-7-acetamido-3,5,7,9-tetradeoxy-5[(R)-3-hydroxybutanoylamino]-L-glycero-D-galacto-non-2-ulosonate + alpha-L-FucNAm-(1->3)-alpha-D-GlcNAc-PP-undecaprenol <=> CMP + H+ + alpha-8eLeg5RHb7Ac-(2->3)-alpha-L-FucNAm-(1->3)-alpha-D-GlcNAc-PP-undecaprenol
  unnamed reaction, rxn59784; MetaCyc RXN-21924
O2 + 2 (4-aminophenyl)arsonous acid <=> 2 H+ + 2 arsanilate
  unnamed reaction, rxn59785; dG'0 -4.0 +/- 2.1 kcal/mol (dGPredictor); MetaCyc RXN-22368
H2O + beta-D-glucosyl-(1<->1')-N-hexadecanoylsphinganine <=> Galactose + C16 dihydroceramide
  unnamed reaction, rxn59786; dG'0 -1.4 +/- 0.6 kcal/mol (eQuilibrator); MetaCyc RXN-22897
chondroitin-[core protein] <=> DERMATAN-L-IDURONATE
  unnamed reaction, rxn59787; MetaCyc CHONDROITIN-GLUCURONATE-5-EPIMERASE-RXN
Cholesterol + Hexanoyl-CoA <=> CoA + cholesteryl hexanoate
  unnamed reaction, rxn59788; dG'0 0.2 +/- 0.6 kcal/mol (eQuilibrator); MetaCyc RXN-20224
H2O + 13(S)-HOT => 2 GSH + 13(S)-HPOT
  unnamed reaction, rxn59789; MetaCyc RXN-23471; not balanced as written (MI:C:-20/H:-30/N:-6/O:-12/S:-2|CI:2)
H2O + Diazinon => H+ + DETP + 2-isopropyl-6-methylpyrimidin-4-ol
  unnamed reaction, rxn59790; MetaCyc RXN-20731
H2O + a [DNA]-nucleotide-3'-phosphoglycolaldehyde <=> H+ + 3-Hydroxy-Terminated-DNAs + glycolaldehyde phosphate
  unnamed reaction, rxn59791; MetaCyc RXN-21304
CMP-N-acetylneuraminate + beta-D-Gal-(1->3)-alpha-D-GalNAc-diphospho-ditrans,octacis-undecaprenol <=> CMP + H+ + alpha-Neu5Ac-(2->3)-beta-D-Gal-(1->3)-alpha-D-GalNAc-PP-Und
  unnamed reaction, rxn59792; MetaCyc RXN-21907
H+ + Arsenite + phytochelatin 3 => 3 H2O + arsenic-phytochelatin 3
  unnamed reaction, rxn59793; MetaCyc RXN-22340
Phytonadiol + Protein-Ox-Disulfides <=> Vitamin K1 + Protein-Red-Disulfides
  unnamed reaction, rxn59794; MetaCyc RXN-19672
(CH3)3N + Crotonyl-CoA => gamma-butyrobetainyl-CoA
  unnamed reaction, rxn59795; MetaCyc RXN-22879
2 O2 + Donor-H2 + alpha-N-dichloroacetyl-p-aminophenylserinol <=> 2 H2O + Chloramphenicol + Acceptor
  unnamed reaction, rxn59796; MetaCyc RXN-20205; not balanced as written (CPDFORMERROR)
L-Glutamate + GTP + oxidized coenzyme F420-7 <=> Phosphate + GDP + H+ + oxidized coenzyme F420-8
  unnamed reaction, rxn59797; MetaCyc RXN-20715
H+ + Phytyl diphosphate + Divinyl chlorophyllide a <=> PPi + 3,8-divinyl chlorophyll a
  unnamed reaction, rxn59798; MetaCyc RXN-21286
H2O + Methylarsonite => 2 GSH + H+ + Methylarsonate
  unnamed reaction, rxn59799; MetaCyc 1.20.4.2-RXN; not balanced as written (MI:C:-20/H:-30/N:-6/O:-12/S:-2|CI:2)
UDP-glucose + alpha-D-Glc-(1->4)-alpha-D-Gal-(1->3)-alpha-D-GlcNAc-diphospho-ditrans,octacis-undecaprenol <=> UDP + H+ + alpha-D-Glc-(1->6)-alpha-D-Glc-(1->4)-alpha-D-Gal-(1->3)-alpha-D-GlcNAc-PP-undecaprenol
  unnamed reaction, rxn59800; dG'0 -3.0 +/- 0.6 kcal/mol (eQuilibrator); MetaCyc RXN-21891
O2 + Myxocoxanthin + Donor-H2 <=> H2O + Acceptor + plectaniaxanthin
  unnamed reaction, rxn59801; MetaCyc RXN-10645; not balanced as written (CPDFORMERROR)
S-Adenosyl-L-methionine + alpha-D-Fucf-(1->3)-[beta-D-Fucf-(1->3)-beta-6DManHep-(1->3)]n-alpha-D-GlcNAc-PP-undecaprenol <=> S-Adenosyl-homocysteine + H+ + Escherichia coli serotype O:52 O antigen
  unnamed reaction, rxn59802; MetaCyc RXN-22310
O2 + Reduced flavin + 6-deoxo-28-norteasterone <=> 2 H2O + H+ + Flavin + 3-dehydro-6-deoxo-28-norteasterone
  unnamed reaction, rxn59803; MetaCyc RXN-22863
O2 + 2-Oxoglutarate + Protein-L-lysine <=> CO2 + Succinate + (3S)-3-hydroxy-L-lysine residue
  unnamed reaction, rxn59804; MetaCyc RXN-20177
NADP + 12(S)-HETE <=> NADPH + H+ + 12-KETE
  unnamed reaction, rxn59805; dG'0 6.4 +/- 0.3 kcal/mol (eQuilibrator); MetaCyc RXN-23432
UDP-glucose + MMFT-6 <=> UDP + H+ + MMFT-7
  unnamed reaction, rxn59806; dG'0 -1.4 +/- 0.6 kcal/mol (eQuilibrator); MetaCyc RXN-21258
UDP-N-acetyl-D-mannosamine + beta-D-Galf-(1->3)-alpha-D-GlcNAc-PP-undecaprenol <=> UDP + H+ + beta-D-ManNAc-(1->6)-beta-D-Galf-(1->3)-alpha-D-GlcNAc-PP-Und
  unnamed reaction, rxn59807; dG'0 -3.6 +/- 0.5 kcal/mol (eQuilibrator); MetaCyc RXN-21876
dTDP-rhamnose + beta-L-Rha-(1->4)-alpha-D-GlcNAc-PP-Und <=> H+ + dTDP + alpha-L-Rha-(1->3)-beta-L-Rha-(1->4)-alpha-D-GlcNAc-PP-Und
  unnamed reaction, rxn59808; dG'0 -4.0 +/- 0.7 kcal/mol (eQuilibrator); MetaCyc RXN-22288
O2 + Reduced flavin + a C27-steroid <=> H2O + H+ + Flavin + a (22S)-22-hydroxy C27-steroid
  unnamed reaction, rxn59809; MetaCyc RXN-22826
Acetyl-CoA + PROT-CYS <=> CoA + a [protein] S-acetyl-L-cysteine
  unnamed reaction, rxn59810; MetaCyc RXN-20154
(5Z)-(15S)-11alpha-Hydroxy-9,15-dioxoprostanoate => H2O + bicyclo prostaglandin E2
  unnamed reaction, rxn59811; MetaCyc RXN-23410
H2O + RNASE-R-DEGRADATION-SUBSTRATE-RNA <=> 5'-Phosphodinucleotide + Nucleoside-Monophosphates
  unnamed reaction, rxn59812; MetaCyc RXN0-7023; not balanced as written (CPDFORMERROR)
S-Adenosyl-L-methionine + C-terminal Gly-L-Val-L-Tyr residue <=> CO2 + L-Methionine + 5'-Deoxyadenosine + a C-terminal [mycofactocin precursor peptide]-glycyl-L-valyl-decarboxylated L-tyrosine
  unnamed reaction, rxn59813; MetaCyc RXN-21239
PROT-CYS + S-ubiquitinyl-UCP-E2-L-cysteine <=> L-Cysteine-Desulfurases + S-ubiquitinyl-UAP-E1-L-cysteine
  unnamed reaction, rxn59814; MetaCyc RXN-21857
H2O + P. gingivalis Kdo2-lipid A (penta-acylated, 1-dephosphorylated) => Phosphate + P. gingivalis Kdo2-lipid A (penta-acylated, non-phosphorylated)
  unnamed reaction, rxn59815; dG'0 -3.7 +/- 0.4 kcal/mol (eQuilibrator); MetaCyc RXN-22272
Acceptor + alpha-D-glucopyranose-(1->1)-beta-D-fructopyranose <=> Donor-H2 + 3'-ketotrehalulose
  unnamed reaction, rxn59816; MetaCyc RXN-22809; not balanced as written (CPDFORMERROR)
O2 + H+ + 4,4-dimethyl-14alpha-formyl-5alpha-cholesta-8,24-dien-3beta-ol + 2 Reduced-ferredoxins <=> H2O + Formate + 4,4-Dimethyl-5alpha-cholesta-8,14,24-trien-3beta-ol + 2 Oxidized-ferredoxins
  unnamed reaction, rxn59817; MetaCyc RXN-20129
H2O + Deoxyguanosine <=> Guanine + Thyminose
  unnamed reaction, rxn59818; MetaCyc RXN-20659
H2O + L-homocysteine thiolactone => H+ + Homocysteine
  unnamed reaction, rxn59819; MetaCyc RXN-21218
O2 + Reduced flavin + previridicatumtoxin <=> 2 H2O + H+ + Flavin + viridicatumtoxin
  unnamed reaction, rxn59820; MetaCyc RXN-16575
P. gingivalis phosphoglycerol-lipid A (penta-acylated) + UDP-alpha-D-allosamine <=> UDP + H+ + P. gingivalis allosaminyl-phosphoglycerol-lipid A (penta-acylated)
  unnamed reaction, rxn59821; dG'0 -3.9 +/- 0.5 kcal/mol (eQuilibrator); MetaCyc RXN-22256
L-Glutamine + D-Glucose <=> H2O + N-(1-deoxy-D-fructos-1-yl)-L-glutamine
  unnamed reaction, rxn59822; MetaCyc RXN-22790
H2O + (4E)-2-methyl-6-methylidenenona-2,4-dienyl-quinolinone B <=> (2E)-4,8-dimethyl-4-hydroxynona-2,7-dienyl-quinolinone B
  unnamed reaction, rxn59823; dG'0 -2.2 +/- 0.4 kcal/mol (eQuilibrator); MetaCyc RXN-23357
2 O2 + prepatellamide C containing thiazoline residues => 2 H2O2 + patellamide C precursor peptide containing thiazole residues
  unnamed reaction, rxn59824; MetaCyc RXN-21196
H2O + a 4-O-methyl-alpha-D-glucuronosyl ester derivative <=> H+ + GLUCURONOXYLAN-4-O-METHYL-D-GLUCURONATE + a lignin
  unnamed reaction, rxn59825; MetaCyc RXN-21820; not balanced as written (MI:C:160/H:180/O:60/R:2)
Donor-H2 + 3-(2-hydroxy-2-methylpropyl)cyclohexa-3,5-diene-1,2-dione <=> Acceptor + 3-(2-hydroxy-2-methylpropyl)benzene-1,2-diol
  unnamed reaction, rxn59826; MetaCyc RXN-22232; not balanced as written (CPDFORMERROR)
H2O + evernate => H+ + Orsellinate + 3-methylorsellinate
  unnamed reaction, rxn59827; dG'0 -7.4 +/- 0.7 kcal/mol (eQuilibrator); MetaCyc RXN-22770
ATP + isopentenyl alcohol <=> ADP + H+ + Isopentenyl phosphate
  unnamed reaction, rxn59828; dG'0 -2.7 +/- 0.4 kcal/mol (eQuilibrator); MetaCyc RXN-23339
L-Alanine + hydrogen acetylphosphonate => Pyruvate + [(S)-1-aminoethyl]phosphonate
  unnamed reaction, rxn59829; MetaCyc RXN-21175
1'-Hydroxy-gamma-carotene + Acceptor <=> Myxocoxanthin + Donor-H2
  unnamed reaction, rxn59830; MetaCyc RXN-16059; not balanced as written (CPDFORMERROR)
UDPglucuronate + 2-O-Ac-alpha-D-Gal-(1->3)-alpha-L-Fuc-(1->4)-2/3-O-Ac-alpha-L-Fuc-(1->3)-alpha-D-Glc-PP-Und <=> UDP + H+ + beta-D-GlcA-(1->3)-2-O-Ac-alpha-D-Gal-(1->3)-alpha-L-Fuc-(1->4)-3-O-Ac-alpha-L-Fuc-(1->3)-alpha-D-Glc-PP-Und
  unnamed reaction, rxn59831; dG'0 -1.3 +/- 0.6 kcal/mol (eQuilibrator); MetaCyc RXN-22216
H2O + Acyl-CoA <=> CoA + H+ + Medium-chain-fatty-acids
  unnamed reaction, rxn59832; MetaCyc 3.1.2.19-RXN; not balanced as written (MI:C:5/H:10)
H2O + Allophanate => H+ + 2 Carbamate
  unnamed reaction, rxn59833; MetaCyc RXN-20065
O2 + 2 H+ + 24(25)-dihydrocycloartenol + 2 FERROCYTOCHROME-B5 <=> H2O + 2 FERRICYTOCHROME-B5 + (3beta,9beta)-4alpha-demethyl-4alpha-methylhydroxy-9,19-cyclolanost-3-ol
  unnamed reaction, rxn59834; MetaCyc RXN-21159
ETF-Oxidized + a long-chain 2-methyl fatty acyl-CoA <=> ETF-Reduced + a long-chain (2E)-2-methyl-2-enoyl-CoA
  unnamed reaction, rxn59835; MetaCyc RXN-21776
UDP-D-galactopyranose + beta-D-GlcNAc-(1->3)-{beta-D-Gal-(1->4)-[alpha-L-Fuc-(1->3)]-alpha-D-GlcNAc-(1->2)}2-[alpha-D,D-Hep-(1->3)]3-alpha-D-Glu-(1->3)-[alpha-D-Glu-(1->6)]3-alpha-D,D-Hep-(1->3)-beta-L-Fuc-(1->3)-alpha-D-GlcNAc-diphospho-ditrans,octacis-undecaprenol <=> UDP + H+ + beta-D-Gal-(1->4)-beta-D-GlcNAc-(1->3)-{beta-D-Gal-(1->4)-[alpha-L-Fuc-(1->3)]-alpha-D-GlcNAc-(1->2)}2-[alpha-D,D-Hep-(1->3)]3-alpha-D-Glu-(1->3)-[alpha-D-Glu-(1->6)]3-alpha-D,D-Hep-(1->3)-beta-L-Fuc-(1->3)-alpha-D-GlcNAc-diphospho-ditrans,octacis-undecaprenol
  unnamed reaction, rxn59836; dG'0 -1.5 +/- 0.5 kcal/mol (eQuilibrator); MetaCyc RXN2DNV-33
Poriferasterol + Donor-H2 <=> gamma-Sitosterol + Acceptor
  unnamed reaction, rxn59837; MetaCyc RXN-22197; not balanced as written (CPDFORMERROR)
H2O + mevalonolactone => H+ + Mevalonic acid
  unnamed reaction, rxn59838; MetaCyc RXN-23292
Donor-H2 + (15S)-hydroperoxyanandamide <=> H2O + Acceptor + (15S)-hydroxyanandamide
  unnamed reaction, rxn59839; MetaCyc RXN-20576; not balanced as written (CPDFORMERROR)
(3S)-3-hydroxy-homoplatensic-CoA <=> H2O + homoplatensic-4-enyl-CoA
  unnamed reaction, rxn59840; MetaCyc RXN-21759
UDP-glucose + alpha-D-Glu-(1->6)-alpha-D,D-Hep-(1->3)-beta-L-Fuc-(1->3)-alpha-D-GlcNAc-diphospho-ditrans,octacis-undecaprenol <=> UDP + H+ + [alpha-D-Glu-(1->6)]2-alpha-D,D-Hep-(1->3)-beta-L-Fuc-(1->3)-alpha-D-GlcNAc-diphospho-ditrans,octacis-undecaprenol
  unnamed reaction, rxn59841; dG'0 -3.0 +/- 0.6 kcal/mol (eQuilibrator); MetaCyc RXN2DNV-19
UDP-glucose + beta-D-GlcA-(1->4)-alpha-D-Gal-(1->6)-alpha-D-Man-(1->2)-alpha-D-Man-(1->3)-alpha-D-GalNAc-PP-Und <=> UDP + H+ + beta-D-Glc-(1->6)-[beta-D-GlcA-(1->4)]-alpha-D-Gal-(1->6)-alpha-D-Man-(1->2)-alpha-D-Man-(1->3)-alpha-D-GalNAc-PP-Und
  unnamed reaction, rxn59842; dG'0 -3.0 +/- 0.6 kcal/mol (eQuilibrator); MetaCyc RXN-22174
3'-dehydrocarminate <=> H+ + kermesate + (2R,3R)-3,5-dihydroxy-2-(hydroxymethyl)-2,3-dihydropyran-4-one
  unnamed reaction, rxn59843; MetaCyc RXN-23266
H2O + an N-arachidonoyl-phosphatidylethanolamine <=> Fatty-Acids + an N-arachidonoyl-1-lysophosphatidylethanolamine
  unnamed reaction, rxn59844; MetaCyc RXN-20560
H2O + thioplatensimycin <=> H+ + H2S + Platensimycin
  unnamed reaction, rxn59845; MetaCyc RXN-21740
UDP-glucosamine + beta-Glc-(1->4)-Kdo-(2->4)-{beta-GlcN-(1->4)-[beta-GlcN-(1->6)]-beta-GlcN-(1->3)-alpha-Man-(1->5)}-Kdo-(2->6)-[lipid A] (Brucella) <=> UDP + H+ + lipid A-core oligosaccharide (Brucella)
  unnamed reaction, rxn59846; dG'0 -1.6 +/- 0.5 kcal/mol (eQuilibrator); MetaCyc RXN2B4Q-60